# elovl1b, ELOVL fatty acid elongase 1b (Danio rerio)

Lipid-related gene in the LIPID MAPS Proteome Database (LMP011775). Gene ID 406725. UniProt Q7ZUC3.

Synonyms: zgc:56567; wu:fj32h05
Catalytic Activity: A very-long-chain acyl-CoA + malonyl-CoA = CoA + a very-long-chain 3-oxoacyl-CoA + CO(2).
Similarity: Belongs to the ELO family.
GO function: transferase activity (IEA)
GO process: fatty acid biosynthetic process (IEA)
GO component: integral component of membrane (IEA)
Domains: ELO family